colanic acid building blocks biosynthesis

Source: MetaCyc pathway diagram

Processes:
1. F6P <=> D-mannopyranose 6-phosphate
   catalysed by: phosphomannose isomerase; PMI [cytoplasm] (inhibited by 2-deoxy-6-phospho-D-gluconate [cytoplasm], D-mannitol 1-phosphate [cytoplasm], D-erythrose 4-phosphate [cytoplasm], D-mannonate 6-phosphate [cytoplasm]); GDP-D-mannose pyrophosphorylase / phosphomannose isomerase; AlgA (needs or is activated by Mg2+, Co2+, Mn2+, Ni2+) (inhibited by L-dithiothreitol); ManA (needs or is activated by Zn2+) (inhibited by 5-phospho-D-arabinonohydroxamate)
2. D-mannopyranose 6-phosphate <=> α-D-mannose 1-phosphate
   catalysed by: AlgC; phosphomannose mutase; phosphomannomutase; ManB; phosphomannomutase (needs or is activated by α-glucose 1,6-bisphosphate); CpsG
3. α-D-mannose 1-phosphate + GTP + H+ => diphosphate + GDP-α-D-mannose
   catalysed by: GDP-D-glucose pyrophosphorylase / GDP-D-mannose pyrophosphorylase (GDP-mannose pyrophosphorylase α subunit, GDP-mannose pyrophosphorylase β subunit) (needs or is activated by Mg2+); GDP-D-mannose pyrophosphorylase / phosphomannose isomerase; CpsB; AlgA (needs or is activated by Mg2+, Mn2+) (inhibited by L-dithiothreitol); GDP-D-mannose pyrophosphorylase; mannose-1-phosphate-guanyltransferase
4. GDP-α-D-mannose => GDP-4-dehydro-α-D-rhamnose + H2O
   catalysed by: Gmd; GDP-mannose 4,6-dehydratase; RfbD; Gmd (needs or is activated by NADP+, Mg2+, Ca2+) (inhibited by p-chloromercuriphenylsulfonate, GDP-L-fucose, GDP-α-D-glucose); CanM
5. NADPH + GDP-4-dehydro-α-D-rhamnose + H+ => NADP+ + GDP-β-L-fucose
   catalysed by: GDP-4-keto-6-deoxymannose-3,5-epimerase-4-reductase
6. F6P <=> D-glucopyranose 6-phosphate
   catalysed by: Pgi; glucose-6-phosphate isomerase; Pgi (inhibited by D-gluconate 6-phosphate, phosphoenolpyruvate); cytosolic glucose-6-phosphate isomerase [cytoplasm]; PgiA (inhibited by α-D-mannopyranose 6-phosphate, β-D-fructose 1,6-bisphosphate, β-D-fructofuranose 1-phosphate); Pgi (inhibited by D-gluconate 6-phosphate); SA-36; PHI [amyloplast] (inhibited by Hg2+ [amyloplast], D-gluconate 6-phosphate [amyloplast], D-ribose 5-phosphate [amyloplast], D-ribulose 5-phosphate [amyloplast], Cd2+ [amyloplast], Ni2+ [amyloplast], Zn2+ [amyloplast], Sr2+ [amyloplast]); plastidic phosphoglucose isomerase [plastid]; FruI
7. D-glucopyranose 6-phosphate <=> α-D-glucopyranose 1-phosphate
   catalysed by: PgmA (inhibited by β-D-fructose 2,6-bisphosphate); PGM 2 (needs or is activated by Mg2+); Pgm (needs or is activated by cys, Mg2+, α-glucose 1,6-bisphosphate) (inhibited by Be2+, Cu+, GTP, Fe2+, Mn2+, p-chloromercuribenzoate, Al3+, α-glucose 1,6-bisphosphate, acetyl-CoA, coenzyme A, dTDP, α-D-glucopyranose 1-phosphate); phosphoglucomutase; phosphoglucomutase-1; phosphoglucomutase (needs or is activated by 1H-imidazole, his, Mg2+, α-glucose 1,6-bisphosphate, cys) (inhibited by vanadate); AlgC; PgmA (needs or is activated by α-glucose 1,6-bisphosphate, Mg2+); PgcA; StpPGM; PgmA; PGM 1 [cytoplasm]; PGM 2; phosphoglucomutase-2 (inhibited by Li+)
8. α-D-glucopyranose 1-phosphate + UTP + H+ <=> diphosphate + UDP-α-D-glucose
   catalysed by: GalU; AglF; UDP-glucose pyrophosphorylase (needs or is activated by Mg2+) (inhibited by CDTA); Ugp; UDP-sugar pyrophosphorylase; GtaB; UDP-galactose/glucose pyrophosphorylase; AT2G35020.1; UDP-glucose pyrophosphorylase; UDP-L-arabinose pyrophosphorylase [multifunctional] (needs or is activated by Mg2+, Mn2+) (inhibited by diphosphate); UDP-glucose pyrophosphorylase 2; UDP-glucose pyrophosphorylase / UDP-galactose pyrophosphorylase
9. UDP-α-D-galactose <=> UDP-α-D-glucose
   catalysed by: Rv3634c; UDP-glucose 4-epimerase (needs or is activated by NAD+) (inhibited by NADPH, UDP-L-arabinose, UDP, UDP-α-D-xylose, UDP-α-D-glucuronate, NADH, UDP-N-acetyl-α-D-glucosamine); UDP-galactose 4-epimerase; GalE (needs or is activated by NAD+) (inhibited by P1-uridyl-P2-methyl diphosphate, UMP, UDP-6-deoxy-α-D-galactose, p-(bromoacetamido)phenyl uridyl pyrophosphate, uridine-5'-diphosphate chloroacetol, 8-anilinonaphthalenesulfonate, uridine-5'-diphosphate bromoacetol, P1-uridyl-P2-phenyl diphosphate); UDP-glucose 4-epimerase; GalE; UDP-galactose 4-epimerase (needs or is activated by NAD+) (inhibited by NADH); UgeA [cytoplasm]
10. H2O + UDP-α-D-glucose + 2 NAD+ => UDP-α-D-glucuronate + 2 NADH + 3 H+
   catalysed by: UDP-glucose dehydrogenase (inhibited by NADH, UDP-α-D-xylose, UDP-α-D-glucuronate, p-chloromercuribenzoate); UDP-glucose dehydrogenase; TuaD; Ugd; AglM; UDPGDH; Ugd (needs or is activated by NADH)

Identifier: COLANSYN-PWY
